Reaction: 3'-Phosphoadenylyl sulfate + 3beta-Hydroxyandrost-5-en-17-one <-> Adenosine 3',5'-bisphosphate + 3beta-Hydroxyandrost-5-en-17-one 3-sulfate (SABIO-RK)

Arabidopsis thaliana: Sulfotransferases (EC 2.8.2).
  3'-Phosphoadenylyl sulfate + 3beta-Hydroxyandrost-5-en-17-one => 3beta-Hydroxyandrost-5-en-17-one 3-sulfate + Adenosine 3',5'-bisphosphate; rate law Michaelis-Menten; recombinant; pH 7.5, 25 °C; concentration(unknown compound) 0.1 mg/ml, Vmax/Km(3beta-Hydroxyandrost-5-en-17-one) 0.0012 katal M^-1 g^-1, concentration(3'-Phosphoadenylyl sulfate) 5e-06 M, concentration(3beta-Hydroxyandrost-5-en-17-one) 2.2e-07 to 7.7e-06 M, Vmax 1.3e-09 katal g^-1, Km(3beta-Hydroxyandrost-5-en-17-one) 1.1e-06 M
Homo sapiens: Sulfotransferases (EC 2.8.2).
  3'-Phosphoadenylyl sulfate + 3beta-Hydroxyandrost-5-en-17-one => 3beta-Hydroxyandrost-5-en-17-one 3-sulfate + Adenosine 3',5'-bisphosphate; rate law Michaelis-Menten; recombinant; pH 7.5, 25 °C; Km(3beta-Hydroxyandrost-5-en-17-one) 5e-06 M, concentration(unknown compound) 0.1 mg/ml, concentration(3beta-Hydroxyandrost-5-en-17-one) 1e-06 to 3.5e-05 M, Vmax 4e-08 katal g^-1, concentration(3'-Phosphoadenylyl sulfate) 5e-06 M
  3'-Phosphoadenylyl sulfate + 3beta-Hydroxyandrost-5-en-17-one => 3beta-Hydroxyandrost-5-en-17-one 3-sulfate + Adenosine 3',5'-bisphosphate; rate law Michaelis-Menten; recombinant; pH 7.5, 25 °C; concentration(unknown compound) 0.1 mg/ml, concentration(3'-Phosphoadenylyl sulfate) 1e-07 to 5e-06 M, concentration(3beta-Hydroxyandrost-5-en-17-one) 5e-06 M, Km(3'-Phosphoadenylyl sulfate) 2e-06 M
Homo sapiens: bile-salt sulfotransferase (EC 2.8.2.14).
  3beta-Hydroxyandrost-5-en-17-one + 3'-Phosphoadenylyl sulfate => 3beta-Hydroxyandrost-5-en-17-one 3-sulfate + Adenosine 3',5'-bisphosphate; rate law Product inhibition; pH 7.5; Ki(Adenosine 3',5'-bisphosphate) 1e-06 M, concentration(3beta-Hydroxyandrost-5-en-17-one) 5e-07 to 1.5e-05 M, concentration(3'-Phosphoadenylyl sulfate) 2e-05 M
Homo sapiens: bile-salt sulfotransferase (EC 2.8.2.14), SULT2A1 (Q06520). Source: Purification and characterization of human liver dehydroepiandrosterone sulphotransferase (PMID 2764897).
  3beta-Hydroxyandrost-5-en-17-one + 3'-Phosphoadenylyl sulfate => Adenosine 3',5'-bisphosphate + 3beta-Hydroxyandrost-5-en-17-one 3-sulfate; tissue liver; pH 7.5; concentration(3'-Phosphoadenylyl sulfate) 2e-05 M, Km(3'-Phosphoadenylyl sulfate) 1.6e-06 M, concentration(3beta-Hydroxyandrost-5-en-17-one) 0 to 2.5e-06 M, Km(3beta-Hydroxyandrost-5-en-17-one) 1.6e-06 M
Homo sapiens: alcohol sulfotransferase (EC 2.8.2.2), SULT2A1 (Q06520). Source: Effects of genetic polymorphisms on the sulfation of dehydroepiandrosterone and pregnenolone by human cytosolic sulfotransferase SULT2A1 (PMID 29671343).
  3'-Phosphoadenylyl sulfate + 3beta-Hydroxyandrost-5-en-17-one => Adenosine 3',5'-bisphosphate + 3beta-Hydroxyandrost-5-en-17-one 3-sulfate; rate law Michaelis-Menten; recombinant; 37 °C; concentration(3'-Phosphoadenylyl sulfate) 1e-07 to 5e-05 M, Km(3'-Phosphoadenylyl sulfate) 2.488e-05 ± 1.45e-06 M, concentration(3beta-Hydroxyandrost-5-en-17-one) 5e-05 M, concentration(unknown compound) 0.025 mg/ml
  3beta-Hydroxyandrost-5-en-17-one + 3'-Phosphoadenylyl sulfate => Adenosine 3',5'-bisphosphate + 3beta-Hydroxyandrost-5-en-17-one 3-sulfate; rate law Michaelis-Menten; recombinant; 37 °C; concentration(3'-Phosphoadenylyl sulfate) 1.4e-05 M, Km(3beta-Hydroxyandrost-5-en-17-one) 9.52e-06 ± 1.02e-06 M, concentration(3beta-Hydroxyandrost-5-en-17-one) 5e-06 to 0.0002 M, Vmax/Km(3beta-Hydroxyandrost-5-en-17-one) 0.0395 l g^-1 s^-1, concentration(unknown compound) 0.025 mg/ml, Vmax 3.758e-07 ± 5.067e-08 mol s^-1 g^-1
  3beta-Hydroxyandrost-5-en-17-one + 3'-Phosphoadenylyl sulfate => 3beta-Hydroxyandrost-5-en-17-one 3-sulfate + Adenosine 3',5'-bisphosphate
  3'-Phosphoadenylyl sulfate + 3beta-Hydroxyandrost-5-en-17-one => 3beta-Hydroxyandrost-5-en-17-one 3-sulfate + Adenosine 3',5'-bisphosphate
  3beta-Hydroxyandrost-5-en-17-one + 3'-Phosphoadenylyl sulfate => Adenosine 3',5'-bisphosphate + 3beta-Hydroxyandrost-5-en-17-one 3-sulfate
  3'-Phosphoadenylyl sulfate + 3beta-Hydroxyandrost-5-en-17-one => Adenosine 3',5'-bisphosphate + 3beta-Hydroxyandrost-5-en-17-one 3-sulfate
Homo sapiens: estrone sulfotransferase (EC 2.8.2.4), SULT1E1 (P49888). Source: Site-directed mutagenesis of the substrate-binding cleft of human estrogen sulfotransferase (PMID 11006110).
  3'-Phosphoadenylyl sulfate + 3beta-Hydroxyandrost-5-en-17-one => Adenosine 3',5'-bisphosphate + 3beta-Hydroxyandrost-5-en-17-one 3-sulfate; tissue liver; rate law Michaelis-Menten; recombinant; pH 7, 37 °C; concentration(3beta-Hydroxyandrost-5-en-17-one) 0.0001 to 0.0008 M, Vmax 9.167e-08 ± 6.667e-09 mol s^-1 g^-1, Km(3beta-Hydroxyandrost-5-en-17-one) 2e-07 ± 5e-08 M, concentration(unknown compound) 0.0006 to 0.004 mg/ml, concentration(3'-Phosphoadenylyl sulfate) 2e-05 M, Vmax/Km(3beta-Hydroxyandrost-5-en-17-one) 0.4583 l g^-1 s^-1
  3'-Phosphoadenylyl sulfate + 3beta-Hydroxyandrost-5-en-17-one => Adenosine 3',5'-bisphosphate + 3beta-Hydroxyandrost-5-en-17-one 3-sulfate; tissue liver
Mus musculus: alcohol sulfotransferase (EC 2.8.2.2), Sult2b1 (O35400). Source: Conservation of the hydroxysteroid sulfotransferase SULT2B1 gene structure in the mouse: pre- and postnatal expression, kinetic analysis of isoforms, and comparison with prototypical SULT2A1 (PMID 12639899).
  3'-Phosphoadenylyl sulfate + 3beta-Hydroxyandrost-5-en-17-one => Adenosine 3',5'-bisphosphate + 3beta-Hydroxyandrost-5-en-17-one 3-sulfate; recombinant; pH 7.5, 37 °C; concentration(3'-Phosphoadenylyl sulfate) 0.0001 M, Km(3beta-Hydroxyandrost-5-en-17-one) 1.97e-05 M, kcat/Km(3beta-Hydroxyandrost-5-en-17-one) 1700 M^-1 s^-1, concentration(3beta-Hydroxyandrost-5-en-17-one) 0 to 2e-05 M, concentration(unknown compound) 0.05 mg/ml
Mus musculus: alcohol sulfotransferase (EC 2.8.2.2), Sult2b1 (O35400). Source: Mouse steroid sulfotransferases: substrate specificity and preliminary X-ray crystallographic analysis (PMID 9484797).
  3beta-Hydroxyandrost-5-en-17-one + 3'-Phosphoadenylyl sulfate => Adenosine 3',5'-bisphosphate + 3beta-Hydroxyandrost-5-en-17-one 3-sulfate; tissue liver; rate law Michaelis-Menten; recombinant; pH 7.9, 37 °C; concentration(3beta-Hydroxyandrost-5-en-17-one) 2.5e-07 to 2e-06 M, Vmax 0.007017 ± 0.0008 mol s^-1 mol^-1, concentration(3'-Phosphoadenylyl sulfate) 0.1 M, concentration(unknown compound) 0.017 mg/ml, Km(3beta-Hydroxyandrost-5-en-17-one) 1.1e-06 ± 2e-07 M
Mus musculus: alcohol sulfotransferase (EC 2.8.2.2), Sult2a1 (P52843). Source: Conservation of the hydroxysteroid sulfotransferase SULT2B1 gene structure in the mouse: pre- and postnatal expression, kinetic analysis of isoforms, and comparison with prototypical SULT2A1 (PMID 12639899).
  3'-Phosphoadenylyl sulfate + 3beta-Hydroxyandrost-5-en-17-one => 3beta-Hydroxyandrost-5-en-17-one 3-sulfate + Adenosine 3',5'-bisphosphate; tissue adrenal gland; kcat/Km(Dehydroepiandrosterone) 1200 M^-1 s^-1, concentration(Dehydroepiandrosterone) 0 to 2e-05 M, concentration(Enzyme) 0.05 mg/ml, concentration(3''-Phosphoadenylyl sulfate) 0.0001 M
Mus musculus: estrone sulfotransferase (EC 2.8.2.4), Sult1e1 (P49891). Source: Mouse steroid sulfotransferases: substrate specificity and preliminary X-ray crystallographic analysis (PMID 9484797).
  3'-Phosphoadenylyl sulfate + 3beta-Hydroxyandrost-5-en-17-one => Adenosine 3',5'-bisphosphate + 3beta-Hydroxyandrost-5-en-17-one 3-sulfate; tissue testis; rate law Michaelis-Menten; recombinant; pH 7.9, 37 °C; Km(3beta-Hydroxyandrost-5-en-17-one) 3.4e-05 ± 1.3e-05 M, concentration(3'-Phosphoadenylyl sulfate) 0.1 M, concentration(3beta-Hydroxyandrost-5-en-17-one) 5.6e-07 to 3e-05 M, concentration(unknown compound) 0.9 mg/ml, Vmax 0.0008667 ± 0.00045 mol s^-1 mol^-1
Rattus norvegicus: alcohol sulfotransferase (EC 2.8.2.2), Sult2b1 (Q29YR5). Source: Cloning, characterization and tissue expression of rat SULT2B1a and SULT2B1b steroid/sterol sulfotransferase isoforms: divergence of the rat SULT2B1 gene structure from orthologous human and mouse genes (PMID 16368200).
  3'-Phosphoadenylyl sulfate + 3beta-Hydroxyandrost-5-en-17-one => 3beta-Hydroxyandrost-5-en-17-one 3-sulfate + Adenosine 3',5'-bisphosphate; tissue brain; rate law Michaelis-Menten; recombinant; pH 7.5, 37 °C; Km(3beta-Hydroxyandrost-5-en-17-one) 1.79e-05 M, concentration(3'-Phosphoadenylyl sulfate) 0.0001 M, concentration(unknown compound) 0.14 mg/ml